LYRM7: innate immunity interactions
Curated in InnateDB. Organism: Homo sapiens.

APP interacts with LYRM7 (physical association). protein array, PMID 21832049